IMP biosynthesis via de novo pathway in Cellvibrio japonicus (strain Ueda107) (Pseudomonas fluorescens subsp. cellulosa)

Class: Purine metabolism

Sub-pathway: 5-amino-1-(5-phospho-D-ribosyl)imidazole-4-carboxamide from 5-amino-1-(5-phospho-D-ribosyl)imidazole-4-carboxylate
Step 1 of 2: Phosphoribosylaminoimidazole-succinocarboxamide synthase, gene purC (CJA_2827), UniProt B3PC16, EC 6.3.2.6
  5-amino-1-(5-phospho-D-ribosyl)imidazole-4-carboxylate + L-aspartate + ATP = (2S)-2-[5-amino-1-(5-phospho-beta-D-ribosyl)imidazole-4-carboxamido]succinate + ADP + phosphate + 2 H(+) [RHEA:22628]
  Evidence for the pathway: by sequence model
